MNXR183768: reaction in the MetaNetX namespace

Reaction: Reduced flavin + O2 + thalianol = Flavin + 7beta-hydroxythalianol + H2O
Not balanced or not checked.
Compounds:
- Reduced flavin (MNXM728242; seedM:cpd21035), C12H11N4O2*, charge 0, SMILES [*]N1C2=CC(C)=C(C)C=C2NC2C(=O)NC(=O)N=C21
- O2 (MNXM735438; chebi:15379), O2, charge 0, SMILES O=O
- thalianol (MNXM736999; chebi:52317), C30H50O, charge 0, SMILES CC(C)=CCC/C(C)=C/CC[C@@H](C)[C@@]1(C)CCC2=C1CC[C@H]1C(C)(C)[C@@H](O)CC[C@]21C
- Flavin (MNXM729101; seedM:cpd11630), C12H9N4O2*, charge 0, SMILES [*]N1C2=CC(C)=C(C)C=C2N=C2C(=O)NC(=O)N=C21
- 7beta-hydroxythalianol (MNXM819055; metacycM:CPD-21322), C30H50O2, charge 0, SMILES CC(C)=CCC/C(C)=C/CC[C@@H](C)[C@@]1(C)CCC2=C1[C@@H](O)C[C@H]1C(C)(C)[C@@H](O)CC[C@]21C
- H2O (WATER; mnx:WATER), H2O, charge 0, SMILES [H]O[H]

The same reaction in each source database:
- ModelSEED rxn40955: O2 + Reduced flavin + Thalianol = H2O + H+ + Flavin + 7beta-hydroxythalianol
